A KEGG ortholog group

Functional classification:
- KEGG Orthology (KO) > Brite Hierarchies > Protein families: signaling and cellular processes > Transporters
- Transporters > Other transporters > Electrochemical potential-driven transporters

This ortholog is aromatic amino acid transport protein AroP.
KEGG ortholog K11734
Symbol: aroP

Genes in model organisms:
- Escherichia coli K-12 MG1655: aroP
- Pseudomonas aeruginosa PAO1: aroP2, aroP1

Cross-references:
- COG: COG1113
- TC: 2.A.3.1.3

References:
- Jack DL et al. The amino acid/polyamine/organocation (APC) superfamily of transporters specific for amino acids, polyamines and organocations. Microbiology 146 ( Pt 8):1797-814 (2000) doi:10.1099/00221287-146-8-1797
- Cosgriff AJ and Pittard AJ. A topological model for the general aromatic amino acid permease, AroP, of Escherichia coli. J Bacteriol 179:3317-23 (1997) PMID:9150230
- Cosgriff AJ et al. A study of AroP-PheP chimeric proteins and identification of a residue involved in tryptophan transport. J Bacteriol 182:2207-17 (2000) doi:10.1128/JB.182.8.2207-2217.2000
